MNXR96618: CEPTE 18 0 18 1

Reaction: CMP (MNXM1103302) + Pe hs 18 0 18 1 (MNXM148411) = CDP-ethanolamine (MNXM1103456) + Dag hs 18 0 18 1 (MNXM146136)
Not balanced or not checked.

The same reaction in each source database:
- BiGG CEPTE_18_0_18_1 (CEPTE 18 0 18 1): CMP C9H12N3O8P + H+ + Pe hs 18 0 18 1[c] = CDPethanolamine C11H19N4O11P2 + Dag hs 18 0 18 1[c]
